One subsystem of iAM_Pv461, a genome-scale metabolic model of Plasmodium vivax Sal-1: 9 reactions and 7 genes.
The model file names no subsystems; reactions are grouped by the subsystem or pathway that their identifiers have in BiGG, VMH, KEGG or MetaCyc, so a group may be only a fragment of its pathway.

1. Folylpolyglutamate synthetase
   4 ATP + 4 L-Glutamate + 5,6,7,8-Tetrahydrofolate → Pentaglutamyl folate (THF) + 4 ADP + 4 H+ + 4 Phosphate  (cytosol)
   Genes: PVX_116635
   MetaNetX MNXR99624

2. Methylenetetrahydrofolate dehydrogenase (NADP), EC 1.5.1.5
   5,10-Methylenetetrahydrofolate + NADP+ ⇌ 5,10-Methenyltetrahydrofolate + NADPH  (cytosol)
   Genes: PVX_114635
   Rhea 22814, 22813; KEGG R01220; MetaNetX MNXR101749

3. Methenyltetrahydrofolate cyclohydrolase, EC 3.5.4.9, 1.5.1.15
   H2O + 5,10-Methenyltetrahydrofolate → 10-Formyltetrahydrofolate + H+  (cytosol)
   Genes: PVX_114635
   Rhea 23701, 23700; KEGG R01655; MetaNetX MNXR101748

4. Tetrahydrofolate aminomethyltransferase, EC 2.1.2.10
   H2O + 5,10-Methenyltetrahydrofolate → 5-Formyltetrahydrofolate + H+  (cytosol)
   Genes: PVX_115235 or PVX_083095 or PVX_117870
   Rhea 34770, 34769; KEGG R02300; MetaNetX MNXR99614

5. 5,10-methylenetetrahydrofolate reductase (NADH), EC 1.5.1.20
   2 H+ + 5,10-Methylenetetrahydrofolate + NADH → 5-Methyltetrahydrofolate + NAD+  (cytosol)
   Rhea 19822, 19823; KEGG R07168; MetaNetX MNXR101751

6. 5 10 methylenetetrahydrofolatereductase  NADPH, EC 1.5.1.20
   2 H+ + 5,10-Methylenetetrahydrofolate + NADPH → 5-Methyltetrahydrofolate + NADP+  (cytosol)
   Rhea 19817, 19818; KEGG R01224; MetaNetX MNXR101752

7. Alkaline phosphatase  Dihydroneopterin, EC 3.1.3.1
   2-Amino-4-hydroxy-6-(erythro-1,2,3-trihydroxypropyl)dihydropteridine triphosphate + 3 H2O → Dihydroneopterin + 2 H+ + 3 Phosphate  (cytosol)
   Genes: PVX_123935
   KEGG R04620; MetaNetX MNXR139295

8. 2-amino-4-hydroxy-6-hydroxymethyldihydropteridine diphosphokinase
   2 Amino 4 hydroxy 6 hydroxymethyl 7 8 dihydropteridine + ATP → 2 Amino 4 hydroxy 6 hydroxymethyl 7 8 dihydropteridine diphosphate + AMP + H+  (cytosol)
   Genes: PVX_123230
   MetaNetX MNXR138523

9. Dihydropteroate synthase, EC 2.5.1.15
   2 Amino 4 hydroxy 6 hydroxymethyl 7 8 dihydropteridine diphosphate + 4-Aminobenzoate → Dihydropteroate + Diphosphate  (cytosol)
   Genes: PVX_123230
   MetaNetX MNXR143108

Genes: PVX_123230, PVX_116635, PVX_114635, PVX_123935, PVX_115235, PVX_083095, PVX_117870

Subsystem: Folate Metabolism